EC 2.6.1.83, LL-diaminopimelate aminotransferase (SABIO-RK enzyme)
Other names: LL-2,6-diaminoheptanedioate:2-oxoglutarate aminotransferase; LL-diaminopimelate transaminase; LL-DAP aminotransferase; LL-DAP-AT
Class: Transferases > Transferring nitrogenous groups > Transaminases (aminotransferases)

Reactions measured:
- H2O + L-Glutamate + 2,3,4,5-Tetrahydrodipicolinate <-> 2-Oxoglutarate + LL-2,6-Diaminoheptanedioate